Organism: Saccharolobus islandicus (strain M.16.27) (Sulfolobus islandicus)

Sub-pathway: L-alpha-aminoadipate from 2-oxoglutarate
Step 1 of 5: Homocitrate synthase, gene M1627_1295, UniProt C3N5A3, EC 2.3.3.14
  acetyl-CoA + 2-oxoglutarate + H2O => (2R)-homocitrate + CoA + H(+) [RHEA:12929]
  Cofactors: Mg(2+), Mn(2+)
  Evidence for the pathway: by similarity

Sub-pathway: L-lysine from L-alpha-aminoadipate (Thermus route)
Step 2 of 5: [LysW]-aminoadipate/[LysW]-glutamate kinase, gene lysZ (M1627_2061), UniProt C3MZY8, EC 2.7.2.17, 2.7.2.19
  [amino-group carrier protein]-C-terminal-N-(1,4-dicarboxybutan-1-yl)-L-glutamine + ATP = [amino-group carrier protein]-C-terminal-N-(1-carboxy-5-phosphooxy-5-oxopentan-1-yl)-L-glutamine + ADP [RHEA:41944]
  [amino-group carrier protein]-C-terminal-gamma-(L-glutamyl)-L-glutamate + ATP = [amino-group carrier protein]-C-terminal-gamma-(5-phospho-L-glutamyl)-L-glutamate + ADP [RHEA:52632]
  Location: Cytoplasm
  Evidence for the pathway: by sequence model
Step 5 of 5: [LysW]-lysine/[LysW]-ornithine hydrolase, gene lysK (M1627_2056), UniProt C3MZU1, EC 3.5.1.130, 3.5.1.132
  [amino-group carrier protein]-C-terminal-gamma-(L-lysyl)-L-glutamate + H2O = [amino-group carrier protein]-C-terminal-L-glutamate + L-lysine [RHEA:48684]
  [amino-group carrier protein]-C-terminal-gamma-(L-ornithyl)-L-glutamate + H2O = [amino-group carrier protein]-C-terminal-L-glutamate + L-ornithine [RHEA:52676]
  Cofactors: Zn(2+), Co(2+)
  Location: Cytoplasm
  Function: Catalyzes the release of L-lysine from [LysW]-gamma-L-lysine and the release of L-ornithine from [LysW]-L-ornithine.
  Evidence for the pathway: by sequence model

Pathway: L-lysine biosynthesis via AAA pathway (amino-acid biosynthesis) in Saccharolobus islandicus (strain M.16.27) (Sulfolobus islandicus).
